Pathway: dimethylallyl diphosphate biosynthesis
Organism: Desulfovibrio desulfuricans (strain ATCC 27774 / DSM 6949 / MB)

Class: Isoprenoid biosynthesis

Sub-pathway: dimethylallyl diphosphate from (2E)-4-hydroxy-3-methylbutenyl diphosphate
Step 1 of 1: 4-hydroxy-3-methylbut-2-enyl diphosphate reductase, gene ispH (Ddes_2083), UniProt B8J3G9, EC 1.17.7.4
  isopentenyl diphosphate + 2 oxidized [2Fe-2S]-[ferredoxin] + H2O = (2E)-4-hydroxy-3-methylbut-2-enyl diphosphate + 2 reduced [2Fe-2S]-[ferredoxin] + 2 H(+) [RHEA:24488]
  dimethylallyl diphosphate + 2 oxidized [2Fe-2S]-[ferredoxin] + H2O = (2E)-4-hydroxy-3-methylbut-2-enyl diphosphate + 2 reduced [2Fe-2S]-[ferredoxin] + 2 H(+) [RHEA:24825]
  Cofactors: [4Fe-4S] cluster
  Evidence for the pathway: by sequence model
